MNXR120059: alcohol-forming fatty acyl-CoA reductase (NADPH)

Reaction: 18-hydroxystearoyl-CoA + 2 H(+) + 2 NADPH = 1,18-octadecane-diol + 2 NADP(+) + CoA
Mass and charge balanced.
Compounds:
- 18-hydroxystearoyl-CoA (MNXM147693; metacycM:CPD-17641), C39H66N7O18P3S, charge -4, SMILES CC(C)(COP(=O)([O-])OP(=O)([O-])OC[C@H]1O[C@@H](N2C=NC3=C2N=CN=C3N)[C@H](O)[C@@H]1OP(=O)([O-])[O-])[C@@H](O)C(=O)NCCC(=O)NCCSC(=O)CCCCCCCCCCCCCCCCCO
- H(+) (MNXM1; mnx:PROTON), H, charge 1, SMILES [H+]
- NADPH (MNXM738702; chebi:57783), C21H26N7O17P3, charge -4, SMILES NC(=O)C1=CN([C@@H]2O[C@H](COP(=O)([O-])OP(=O)([O-])OC[C@H]3O[C@@H](N4C=NC5=C4N=CN=C5N)[C@H](OP(=O)([O-])[O-])[C@@H]3O)[C@@H](O)[C@H]2O)C=CC1
- 1,18-octadecane-diol (MNXM148579; metacycM:CPD-17643), C18H38O2, charge 0, SMILES OCCCCCCCCCCCCCCCCCCO
- NADP(+) (MNXM5; chebi:58349), C21H25N7O17P3, charge -3, SMILES NC(=O)C1=CC=C[N+]([C@@H]2O[C@H](COP(=O)([O-])OP(=O)([O-])OC[C@H]3O[C@@H](N4C=NC5=C4N=CN=C5N)[C@H](OP(=O)([O-])[O-])[C@@H]3O)[C@@H](O)[C@H]2O)=C1
- CoA (MNXM727276; chebi:57287), C21H32N7O16P3S, charge -4, SMILES CC(C)(COP(=O)([O-])OP(=O)([O-])OC[C@H]1O[C@@H](N2C=NC3=C2N=CN=C3N)[C@H](O)[C@@H]1OP(=O)([O-])[O-])[C@@H](O)C(=O)NCCC(=O)NCCS
EC numbers: 1.2.1.84 (alcohol-forming fatty acyl-CoA reductase (NADPH))

The same reaction in each source database:
- MetaCyc RXN-16405: 18-hydroxystearoyl-CoA + 2 NADPH + 2 H+ => 1,18-octadecane-diol + coenzyme A + 2 NADP+
- ModelSEED rxn42300: 2 NADPH + 2 H+ + 18-hydroxy-octadecanoyl-CoA = 2 NADP + CoA + 1,18-octadecane-diol
